indanofan
Homo sapiens, Comparative Toxicogenomics Database, MeSH C464480

Interactions in context:
- indanofan binds to and results in increased activity of NR1I2 protein (PMID 21115097)
